Collagens (cpd26748) in ModelSEED biochemistry

formula C4H5N2O3R4, charge 1; SMILES *[NH2+][C@@H](*)C(=O)N[C@@H](*)C(=O)O*

Synonyms: a collagen

MetaCyc Collagens

Consumed in:
- H2O + Collagens <=> Peptides (rxn18092, EC 3.4.21.32)
- Collagens <=> Peptides (rxn18146, EC 3.4.24.3)
- Collagens <=> 2 Peptides (rxn18155, EC 3.4.24.7)
- H2O + Collagens <=> H+ + 2 Peptides-holder (rxn40944, EC 3.4.24.3, 3.4.24.7)